DDTL (Homo sapiens): relations recorded in Comparative Toxicogenomics Database

DDTL is affected by Rosiglitazone [PMID 25572481]; benzo[a]pyrene [PMID 32234424]; bis(2-ethylhexyl) phthalate [PMID 28412506]; cisplatin [PMID 27392435]; paracetamol [PMID 29067470]; sunitinib [PMID 31533062].